A biochemical reaction

Equation
Triacetate lactone + H2O <=> Triacetate

Compounds
* H2O (C00001, H2O)
* Triacetate (C01757, C6H8O4)
* Triacetate lactone (C02752, C6H6O3)

Substrate-product pairs
* Triacetate / Triacetate lactone (RC00981)

Name of this reaction: triacetolactone lactonohydrolase
KEGG reaction R03702

Enzymes
* triacetate-lactonase (EC 3.1.1.38)

Cross-references
* RHEA: 22263
